Organism: Exiguobacterium sp. (strain ATCC BAA-1283 / AT1b)

Sub-pathway: (S)-dihydroorotate from bicarbonate
Step 1 of 3: Carbamoyl phosphate synthase large chain, gene carB (EAT1b_2855), UniProt C4L5W3, EC 6.3.4.16, 6.3.5.5
  hydrogencarbonate + L-glutamine + 2 ATP + H2O = carbamoyl phosphate + L-glutamate + 2 ADP + phosphate + 2 H(+) [RHEA:18633]
  hydrogencarbonate + NH4(+) + 2 ATP = carbamoyl phosphate + 2 ADP + phosphate + 2 H(+) [RHEA:18029]
  Cofactors: Mg(2+), Mn(2+)
  Evidence for the pathway: by sequence model

Pathway: UMP biosynthesis via de novo pathway (pyrimidine metabolism) in Exiguobacterium sp. (strain ATCC BAA-1283 / AT1b).
